Schematic depicting the molecular mechanism of co-activators involved in TCF/LEF-dependent Beta-catenin transcriptional activities and their functional consequences
Transcriptional Regulation of Wnt/β-Catenin Pathway in Colorectal Cancer. Jia Bian, et al. Cells. 2020 Sep;9(9):2125. PMC7564852, F3

Schematic depicting the molecular mechanism of co-activators involved in TCF/LEF-dependent β-catenin transcriptional activities and their functional consequences. (A) TBL1 (Transducin β-like protein 1) and TBLR1 (TBL1-related protein) interact with nuclear β-catenin, and the interaction promotes their binding to the promoters of Wnt target genes. Subsequently, TLE1 and histone deacetylase 1 (HDAC1), two transcriptional repressors, are displaced to initiate downstream transcriptional cascades. (B) PAF (PCNA-associated factor) recruits EZH2, a histone-lysine N-methyltransferase, to the β-catenin-TCF/LEF complex. Consequently, EZH2 and the Mediator complex recruit RNA polymerase II-dependent transcriptional machinery to activate Wnt target gene expression. (C) Under Wnt stimulation, stabilised FOXM1 (Forkhead box protein M1) can release β-catenin from ICAT (aka CTNNBIP1, β-catenin-interacting protein 1), thus abolishing its inhibition on β-catenin-TCF/LEF complex to transcribe Wnt target genes. (D) TRIB3 (Tribbles pseudo-kinase 3) participates in a positive feedback loop. TRIB3, a downstream target of the Wnt pathway, can stabilise the β-catenin-TCF4 complex, thus improving its transcriptional activity. (E) SATB1 (Special AT-rich sequence-binding protein-1) regulates TCF4 expression, and complexes with β-catenin to transcribe Wnt downstream genes.

Possible Homo sapiens genes, matched automatically to the figure's text: HDAC1, EZH2, MYC, AXIN2, TLE1, FOXM1, DKK1, CCND1, CTNNB1, LGR5, SATB1, TCF7L2, TRIB3, TCF7, MMP2
Possible Mus musculus genes, matched automatically to the figure's text: Hdac1, Ezh2, Paf, Myc, Axin2, Tle1, Foxm1, Dkk1, Ccnd1, Ctnnb1, Lgr5, Satb1, Tcf7l2, Trib3, Tcf7, Mmp2
